MNXR132037: acetoin dehydrogenase system

Reaction: acetoin + 2,6-dichloroindophenol + H2O = H(+) + acetate + Reduced 2,6-Dichlorophenolindophenol + acetaldehyde
Mass and charge balanced.
EC numbers: 2.3.1.190 (acetoin dehydrogenase system)

The same reaction in each source database:
- SABIO-RK 13431: H2O + Acetoin + 2,6-Dichloroindophenol = Acetate + Acetaldehyde + Reduced 2,6-dichlorophenolindophenol
